*Oxidative phosphorylation in Trypanosoma cruzi Dm28c
Subsystem of iIS312_Epimastigote, a genome-scale metabolic model of Trypanosoma cruzi Dm28c. It holds 1 reaction and 3 genes.

1. Calcium transport via ABC system (CA2abc), EC 3.6.3.8
   ATP C10H12N5O13P3 [cytosol] + Calcium [extracellular space] + H2O [cytosol] => ADP C10H12N5O10P2 [cytosol] + Calcium [cytosol] + H+ [cytosol] + Phosphate [cytosol]
   Genes: TCDM_01713 or TCDM_04904 or TCDM_06126